itraconazole (cpd40094) in ModelSEED biochemistry

formula C35H38Cl2N8O4, charge 0; SMILES CCC(C)n1ncn(-c2ccc(N3CCN(c4ccc(OC[C@H]5CO[C@](Cn6cncn6)(c6ccc(Cl)cc6Cl)O5)cc4)CC3)cc2)c1=O; InChIKey VHVPQPYKVGDNFY-ZPGVKDDISA-N

Synonyms: 2-(butan-2-yl)-4-{4-[4-(4-{[(2R,4S)-2-(2,4-dichlorophenyl)-2-(1H-1,2,4-triazol-1-ylmethyl)-1,3-dioxolan-4-yl]methoxy}phenyl)piperazin-1-yl]phenyl}-2,4-dihydro-3H-1,2,4-triazol-3-one; Itrizole (TN); Oriconazole; Sporanox (TN)

ChEBI 6076

Formed in:
- H2O [inside] + ATP [inside] + itraconazole [inside] => ADP [inside] + Phosphate [inside] + H+ [inside] + itraconazole [outside] (rxn50199)